Molecular Signature of Neuroinflammation Induced in Cytokine-Stimulated Human Cortical Spheroids
Molecular Signature of Neuroinflammation Induced in Cytokine-Stimulated Human Cortical Spheroids. Kim M. A. De Kleijn, et al. Biomedicines. 2022 May;10(5):1025. PMC9138619, F3a

Molecular landscapes of the proteins encoded by the differentially expressed genes (DEGs) from the three core KEGG pathways (“Cytokine-cytokine receptor signaling”, “TNF signaling” and “NFκB signaling”) following IL-1β stimulation of human cortical spheroids for (A) 4 h, (B) 12 h and (C) 36 h. Protein functions and interactions were deduced based on information obtained from UniprotKB (https://www.uniprot.org/; accessed on 1 January 2022) and Genecards (https://www.genecards.org; accessed on 15 January 2022). A detailed description of the protein-protein interactions occurring in these molecular landscapes can be found in . Rectangularly framed protein: membrane-bound receptor; protein in green or red (rounded) rectangle frame: encoded by an up- or downregulated DEG, respectively; protein in dark-gray-filled (rounded) rectangle: encoded by a core KEGG pathway DEG; protein in light-gray-filled (rounded) rectangle: encoded by a DEG not in the core KEGG pathways; protein in white-filled (rounded) rectangle: not encoded by a DEG. Black arrows: stimulation or induction; inhibition arcs: inhibition; dotted arrows: translocation; fading arrows: enzymatic conversion; cl: cleavage.

Candidate Homo sapiens genes, from OCR of the figure and alias matching: IL13, LTA, BTK, MAP3K14, BLNK, TNFSF4, TNFSF18, TNFSF12, TNFRSF12A, SERPINA3, ACTG1, ACTG2, FHL5, ACOT7, ACTBL2, POTEKP, POTEM, NFATC1, CDK9, BCL3, EDA, EDAR, RELB, NFKB2, RELA, REL, CBARP, TNF, BMP2, MAPK9, MAPK8, JUN, JUNB, JUND, FOS, FOSB, FOSL1, FOSL2, SMAD1, SMAD4, SMAD5, SMAD6, SMAD7, SMAD9, SMAD2, SMAD3, CXCL10, CXCL2, CXCL11, CXCL3, CXCL12, CXCR3, CXCR4, LARS1, ATP8A2, PRKAR1A, PRKAR1B, PRKAR2A, PRKAR2B, PRKACA, PRKACB, PRKACG, CCL27, CCL11, CCL20, CCR2, CCR7, EMD, GCY, SOAT1, STAT1, STAT2, STAT3, STAT4, STAT6, STAT5A, STAT5B, NFKBIA, IRF9, IRF7, PIK3CA, PIK3CB, PIK3CD, PIK3CG, PIK3R3, PIK3R4, PIK3R5, PIK3R6, PIK3R1, PIK3R2, MAPK3, MAPK1, KRAS, HRAS, NRAS, ZHX2, ARAF, BRAF, RAF1, MAP2K7, MAP2K1, MAP2K2, SELE, VEGFC, VEGFD, IL6, SOCS3, FLT4, OPRK1, PDGFD, LYN, PER1, CSF3, CSF1, PTGS2, MMP3, EPO, TIMP1, EPX, OSM, CCM2, EPOR, JAK1, JAK2, CD5L, CD69, DNMT1, CORT, OSTN, PLAU, LIFR, LMNA, ZMPSTE24, AZI2, FXYD1, PLG, IL18, GSDMD, CASP1
